L-ascorbate degradation in Shigella boydii serotype 18 (strain CDC 3083-94 / BS512)

Class: Cofactor degradation

Sub-pathway: D-xylulose 5-phosphate from L-ascorbate
Step 1 of 4: Probable L-ascorbate-6-phosphate lactonase UlaG, gene ulaG (SbBS512_E4722), UniProt B2TY65, EC 3.1.1.-
  L-ascorbate 6-phosphate + H2O = 3-dehydro-L-gulonate 6-phosphate [RHEA:28803]
  Cofactors: a divalent metal cation
  Location: Cytoplasm
  Evidence for the pathway: by sequence model
Step 2 of 4: 3-keto-L-gulonate-6-phosphate decarboxylase UlaD, gene ulaD (SbBS512_E4726), UniProt B2TY68, EC 4.1.1.85
  3-dehydro-L-gulonate 6-phosphate + H(+) = L-xylulose 5-phosphate + CO2 [RHEA:14353]
  Cofactors: Mg(2+)
  Function: Catalyzes the decarboxylation of 3-keto-L-gulonate-6-P into L-xylulose-5-P. Is involved in the anaerobic L-ascorbate utilization.
  Evidence for the pathway: by sequence model
Step 3 of 4: L-ribulose-5-phosphate 3-epimerase UlaE, gene ulaE (SbBS512_E4727), UniProt B2TY69, EC 5.1.3.22
  L-ribulose 5-phosphate = L-xylulose 5-phosphate [RHEA:18497]
  Evidence for the pathway: by sequence model
Step 4 of 4: L-ribulose-5-phosphate 4-epimerase UlaF, gene ulaF (SbBS512_E4728), UniProt B2TY70, EC 5.1.3.4
  L-ribulose 5-phosphate = D-xylulose 5-phosphate [RHEA:22368]
  Cofactors: Zn(2+)
  Evidence for the pathway: by sequence model
